MNXR187964: reaction in the MetaNetX namespace

Reaction: [4-(6-methylheptanoyl)-5-oxo-2H-furan-3-yl]methyl phosphate (MNXM745539) + H2O (WATER) = 2-oxo-3-(phosphooxy)propyl 8-methyl-3-oxononanoate (MNXM818418)
Mass and charge balanced.
Compounds:
- [4-(6-methylheptanoyl)-5-oxo-2H-furan-3-yl]methyl phosphate (MNXM745539; chebi:138604), C13H19O7P, charge -2, SMILES CC(C)CCCCC(=O)C1=C(COP(=O)([O-])[O-])COC1=O
- H2O (WATER; mnx:WATER), H2O, charge 0, SMILES [H]O[H]
- 2-oxo-3-(phosphooxy)propyl 8-methyl-3-oxononanoate (MNXM818418; chebi:233602), C13H21O8P, charge -2, SMILES CC(C)CCCCC(=O)CC(=O)OCC(=O)COP(=O)([O-])[O-]

The same reaction in each source database:
- MetaCyc RXN-18613: 2-oxo-3-(phosphooxy)propyl 8-methyl-3-oxononanoate => [4-(6-methylheptanoyl)-5-oxo-2H-furan-3-yl]methyl phosphate + H2O
- Rhea 84111: 2-oxo-3-(phosphooxy)propyl 8-methyl-3-oxononanoate = [4-(6-methylheptanoyl)-5-oxo-2H-furan-3-yl]methyl phosphate + H2O
- ModelSEED rxn48377: 2-oxo-3-(phosphooxy)propyl 8-methyl-3-oxononanoate = H2O + [4-(6-methylheptanoyl)-5-oxo-2H-furan-3-yl]methyl phosphate
